MNXR144119: oleoyl-[acyl-carrier-protein] hydrolase

Reaction: (11Z)-octadecenoate + H(+) + a soluble [acyl-carrier protein] = a cis-vaccenoyl-[acp] + H2O
Mass and charge balanced.
Compounds:
- (11Z)-octadecenoate (MNXM1372019; chebi:30827), C18H33O2, charge -1, SMILES CCCCCC/C=C\CCCCCCCCCC(=O)[O-]
- H(+) (MNXM1; mnx:PROTON), H, charge 1, SMILES [H+]
- a soluble [acyl-carrier protein] (MNXM740695; metacycM:ACP), C14H25N3O8PS*2, charge -1, SMILES [*]N[C@@H](COP(=O)([O-])OCC(C)(C)[C@@H](O)C(=O)NCCC(=O)NCCS)C([*])=O
- a cis-vaccenoyl-[acp] (MNXM726717; metacycM:Cis-vaccenoyl-ACPs), C32H57N3O9PS*2, charge -1, SMILES [*]N[C@@H](COP(=O)([O-])OCC(C)(C)[C@@H](O)C(=O)NCCC(=O)NCCSC(=O)CCCCCCCCC/C=C\CCCCCC)C([*])=O
- H2O (WATER; mnx:WATER), H2O, charge 0, SMILES [H]O[H]
EC numbers: 3.1.2.14 (oleoyl-[acyl-carrier-protein] hydrolase)

The same reaction in each source database:
- MetaCyc RXN-9555: a cis-vaccenoyl-[acp] + H2O => cis-vaccenate + a soluble [acyl-carrier protein] + H+
